# Alanine racemase, catabolic (dadX, b1190, UniProt P29012)

Organism: Escherichia coli K-12 MG1655
EC: 5.1.1.1
General function: Involved in alanine racemase activity
Specific function: Isomerizes L-alanine to D-alanine which is then oxidized to pyruvate by dadA

## Reactions
L-Alanine <=> D-Alanine
L-Alanine => D-Alanine
 <=> 1.0 L-Alanine <=> D-Alanine

## Metabolites
D-Alanine; L-Alanine

## Gene Ontology
Function: alanine racemase activity; amino-acid racemase activity; catalytic activity; isomerase activity; racemase and epimerase activity; racemase and epimerase activity, acting on amino acids and derivatives
Process: alanine metabolic process; cellular amino acid and derivative metabolic process; cellular amino acid metabolic process; cellular metabolic process; metabolic process; pyruvate family amino acid metabolic process

## References
PMID 9278503, PMID 16738553, PMID 7906689, PMID 8905232